1-hexadecanoyl-sn-glycero-3-phosphate + octadecanoyl-CoA = 1-hexadecanoyl-2-octadecanoyl-sn-glycero-3-phosphate + CoA
Rhea reaction RHEA:35907

Participants:
- 1-hexadecanoyl-sn-glycero-3-phosphate [1-palmitoyl-sn-glycerol 3-phosphate(2−)]: CHEBI:57518; formula C19H37O7P, charge -2; SMILES CCCCCCCCCCCCCCCC(=O)OC[C@@H](O)COP(=O)([O-])[O-]
- octadecanoyl-CoA [stearoyl-CoA(4−)]: CHEBI:57394; formula C39H66N7O17P3S, charge -4; SMILES CCCCCCCCCCCCCCCCCC(=O)SCCNC(=O)CCNC(=O)[C@H](O)C(C)(C)COP(=O)([O-])OP(=O)([O-])OC[C@H]1O[C@@H](n2cnc3c(N)ncnc32)[C@H](O)[C@@H]1OP(=O)([O-])[O-]
- 1-hexadecanoyl-2-octadecanoyl-sn-glycero-3-phosphate [1-hexadecanoyl-2-octadecanoyl-sn-glycero-3-phosphate(2−)]: CHEBI:72857; formula C37H71O8P, charge -2; SMILES CCCCCCCCCCCCCCCCCC(=O)O[C@H](COC(=O)CCCCCCCCCCCCCCC)COP(=O)([O-])[O-]
- CoA [coenzyme A(4−)]: CHEBI:57287; formula C21H32N7O16P3S, charge -4; SMILES CC(C)(COP(=O)([O-])OP(=O)([O-])OC[C@H]1O[C@@H](n2cnc3c(N)ncnc32)[C@H](O)[C@@H]1OP(=O)([O-])[O-])[C@@H](O)C(=O)NCCC(=O)NCCS
Reaction SMILES (left to right): CCCCCCCCCCCCCCCC(=O)OC[C@@H](O)COP(=O)([O-])[O-].CCCCCCCCCCCCCCCCCC(=O)SCCNC(=O)CCNC(=O)[C@H](O)C(C)(C)COP(=O)([O-])OP(=O)([O-])OC[C@H]1O[C@@H](N2C=NC3=C2N=CN=C3N)[C@H](O)[C@@H]1OP(=O)([O-])[O-]>>CCCCCCCCCCCCCCCCCC(=O)O[C@H](COC(=O)CCCCCCCCCCCCCCC)COP(=O)([O-])[O-].CC(C)(COP(=O)([O-])OP(=O)([O-])OC[C@H]1O[C@@H](N2C=NC3=C2N=CN=C3N)[C@H](O)[C@@H]1OP(=O)([O-])[O-])[C@@H](O)C(=O)NCCC(=O)NCCS
Status: approved, chemically balanced.
Gene Ontology function: GO:0003841 1-acylglycerol-3-phosphate O-acyltransferase activity
Specific form of: a 1-acyl-sn-glycero-3-phosphate + octadecanoyl-CoA = a 1-acyl-2-octadecanoyl-sn-glycero-3-phosphate + CoA (RHEA:33319)

Enzymes curated in Swiss-Prot (2 proteins, 2 organisms):
- Homo sapiens (Human): AGPAT2, 1-acyl-sn-glycerol-3-phosphate acyltransferase beta (O15120; physiological direction left-to-right; experimental; PMID:9242711)
- Mus musculus (Mouse): Agpat2, 1-acyl-sn-glycerol-3-phosphate acyltransferase beta (Q8K3K7; physiological direction left-to-right; by similarity)

Literature: PMID:9242711
